MNXR178247: RXN-4343.c

Reaction: 7,2'-dihydroxy-4'-methoxy-isoflavanol carbocation intermediate 1 (MNXM489188) = (3R,4R)-7,2'-dihydroxy-4'-methoxyisoflavanol (MNXM739657)
Not balanced or not checked.
Compounds:
- 7,2'-dihydroxy-4'-methoxy-isoflavanol carbocation intermediate 1 (MNXM489188; seedM:cpd28766)
- (3R,4R)-7,2'-dihydroxy-4'-methoxyisoflavanol (MNXM739657; chebi:72646), C16H16O5, charge 0, SMILES COC1=CC(O)=C([C@@H]2COC3=CC(O)=CC=C3[C@@H]2O)C=C1

The same reaction in each source database:
- ModelSEED rxn28288 (RXN-4343.c): H+ + DMI = 7,2'-dihydroxy-4'-methoxy-isoflavanol carbocation intermediate 1
